Mustard Gas (part 2 of 2)
Homo sapiens, Comparative Toxicogenomics Database, MeSH D009151

- Indomethacin inhibits the reaction [Mustard Gas results in increased secretion of IL6 protein] (PMID 31048000)
- MAPK14 mutant form inhibits the reaction [Mustard Gas results in increased expression of IL6 protein] (PMID 20143454)
- MAPK14 protein affects the reaction [Mustard Gas results in increased expression of IL6 mRNA] (PMID 23851002)
- MAPK14 protein affects the reaction [Mustard Gas results in increased secretion of IL6 protein] (PMID 23851002)
- MAPKAPK2 protein affects the reaction [Mustard Gas results in increased secretion of IL6 protein] (PMID 23851002)
- N-(4-(N-(3-methoxypyrazin-2-yl)sulfamoyl)phenyl)-3-(5-nitrothiophene-2-yl)acrylamide inhibits the reaction [Mustard Gas results in increased secretion of IL6 protein] (PMID 30391637)
- NFKB1 mutant form promotes the reaction [Mustard Gas results in increased expression of IL6 protein] (PMID 20143454)
- Roxithromycin inhibits the reaction [Mustard Gas results in increased expression of IL6 mRNA] (PMID 17524151)
- Roxithromycin inhibits the reaction [Mustard Gas results in increased expression of IL6 protein] (PMID 17524151)
- SB 203580 inhibits the reaction [Mustard Gas results in increased expression of IL6 protein] (PMID 15251176, 20143454)
- SB 203580 inhibits the reaction [Mustard Gas results in increased secretion of IL6 protein] (PMID 22036725)
- TNF protein promotes the reaction [Mustard Gas results in increased expression of IL6 protein] (PMID 16173061)
- tofacitinib inhibits the reaction [Mustard Gas results in increased secretion of IL6 protein] (PMID 31048000)
- TNF protein affects the reaction [Mustard Gas affects the expression of IL7R mRNA] (PMID 16173061)
- Mustard Gas affects the expression of [ITGA6 protein binds to ITGB4 protein] (PMID 12880345)
- 2-(2-amino-3-methoxyphenyl)-4H-1-benzopyran-4-one promotes the reaction [Mustard Gas results in increased expression of KRT1 mRNA] (PMID 21524694)
- 2-(2-amino-3-methoxyphenyl)-4H-1-benzopyran-4-one promotes the reaction [Mustard Gas results in increased expression of KRT1 protein] (PMID 21524694)
- SB 203580 inhibits the reaction [Mustard Gas results in increased expression of KRT1 mRNA] (PMID 21524694)
- SB 203580 inhibits the reaction [Mustard Gas results in increased expression of KRT1 protein] (PMID 21524694)
- Mustard Gas promotes the reaction [KRT14 protein binds to KRT14 protein] (PMID 14644625)
- Mustard Gas promotes the reaction [KRT14 protein binds to KRT5 protein] (PMID 14644625)
- Mustard Gas promotes the reaction [KRT5 protein binds to KRT5 protein] (PMID 14644625)
- Mustard Gas results in increased degradation of [LAMA3 protein binds to LAMB3 protein binds to LAMC2 protein] (PMID 18095945)
- 1,10-phenanthroline inhibits the reaction [Mustard Gas results in increased degradation of LAMC2 protein] (PMID 18095945)
- 4-toluenesulfonyl fluoride inhibits the reaction [Mustard Gas results in increased degradation of LAMC2 protein] (PMID 18095945)
- 2-(2-amino-3-methoxyphenyl)-4H-1-benzopyran-4-one promotes the reaction [Mustard Gas results in increased expression of LORICRIN mRNA] (PMID 21524694)
- 2-(2-amino-3-methoxyphenyl)-4H-1-benzopyran-4-one promotes the reaction [Mustard Gas results in increased expression of LORICRIN protein] (PMID 21524694)
- SB 203580 inhibits the reaction [Mustard Gas results in increased expression of LORICRIN mRNA] (PMID 21524694)
- SB 203580 inhibits the reaction [Mustard Gas results in increased expression of LORICRIN protein] (PMID 21524694)
- MAPK14 mutant form inhibits the reaction [Mustard Gas results in increased expression of TNF protein] (PMID 20143454)
- MAPK14 protein affects the reaction [Mustard Gas results in increased expression of TNF mRNA] (PMID 23851002)
- MAPK14 protein affects the susceptibility to Mustard Gas (PMID 23851002)
- MAPKAPK2 protein affects the reaction [Mustard Gas results in increased expression of TNF mRNA] (PMID 23851002)
- MAPKAPK2 protein affects the reaction [Mustard Gas results in increased secretion of TNF protein] (PMID 23851002)
- MAPKAPK2 protein affects the susceptibility to Mustard Gas (PMID 23851002)
- Mustard Gas results in increased phosphorylation of and results in increased activity of MAPKAPK2 protein (PMID 23851002)
- SB 203580 inhibits the reaction [Mustard Gas results in increased phosphorylation of and results in increased activity of MAPKAPK2 protein] (PMID 23851002)
- Mustard Gas inhibits the reaction [Oxygen deficiency results in increased expression of MMP2 mRNA] (PMID 26082309)
- Mustard Gas inhibits the reaction [Oxygen deficiency results in increased expression of MMP2 protein] (PMID 26082309)
- Mustard Gas inhibits the reaction [Oxygen deficiency results in increased expression of MMP9 mRNA] (PMID 26082309)
- Mustard Gas inhibits the reaction [Oxygen deficiency results in increased expression of MMP9 protein] (PMID 26082309)
- NFKB1 mutant form inhibits the reaction [Mustard Gas results in increased degradation of NFKBIA protein] (PMID 20143454)
- Roxithromycin inhibits the reaction [Mustard Gas results in increased expression of NOS2 protein] (PMID 17524151)
- Mustard Gas affects the localization of and results in increased activity of NOS3 protein (PMID 19397961)
- [Mustard Gas results in increased alkylation of Dexamethasone] which results in decreased expression of NR3C1 mRNA (PMID 31515601)
- acetyl-aspartyl-glutamyl-valyl-aspartal inhibits the reaction [Mustard Gas results in increased cleavage of PARP1 protein] (PMID 12482751)
- Mustard Gas results in increased cleavage of and results in increased activity of PARP1 protein (PMID 16935404)
- pifithrin promotes the reaction [Mustard Gas results in increased cleavage of PARP1 protein] (PMID 25448276)
- RAD51 protein results in decreased susceptibility to Mustard Gas (PMID 20435105)
- SB 203580 inhibits the reaction [Mustard Gas results in increased phosphorylation of RELA protein] (PMID 22036725)
- Acetaminophen promotes the reaction [Mustard Gas results in increased secretion of TNF protein] (PMID 31048000)
- Celecoxib inhibits the reaction [Mustard Gas results in increased secretion of TNF protein] (PMID 31048000)
- Diclofenac promotes the reaction [Mustard Gas results in increased secretion of TNF protein] (PMID 31048000)
- Indomethacin affects the reaction [Mustard Gas results in increased secretion of TNF protein] (PMID 31048000)
- Mustard Gas results in increased expression of and results in increased secretion of TNF protein (PMID 15868479)
- Roxithromycin inhibits the reaction [Mustard Gas results in increased expression of TNF mRNA] (PMID 17524151)
- Roxithromycin inhibits the reaction [Mustard Gas results in increased expression of TNF protein] (PMID 17524151)
- SB 203580 inhibits the reaction [Mustard Gas results in increased expression of TNF protein] (PMID 15251176, 20143454)
- SB 203580 inhibits the reaction [Mustard Gas results in increased secretion of TNF protein] (PMID 22036725)
- TNF protein affects the reaction [Mustard Gas affects the expression of TNFRSF1A mRNA] (PMID 16173061)
- TNF protein affects the reaction [Mustard Gas affects the expression of TNFRSF1B mRNA] (PMID 16173061)
- 2-morpholin-4-yl-6-thianthren-1-yl-pyran-4-one inhibits the reaction [Mustard Gas results in increased expression of TP53 protein] (PMID 22119920)
- 2-morpholin-4-yl-6-thianthren-1-yl-pyran-4-one inhibits the reaction [Mustard Gas results in increased phosphorylation of TP53 protein] (PMID 22119920)
- Wortmannin inhibits the reaction [Mustard Gas results in increased expression of TP53 protein] (PMID 22119920)
- Wortmannin inhibits the reaction [Mustard Gas results in increased phosphorylation of TP53 protein] (PMID 22119920)
- 4-(4-chlorophenyl)-3-methylbut-3-en-2-oxime inhibits the reaction [Mustard Gas results in increased activity of TRPA1 protein] (PMID 27738742, 36693442)
- 4-(4-chlorophenyl)-3-methylbut-3-en-2-oxime inhibits the reaction [[Mustard Gas results in increased activity of TRPA1 protein] which results in increased uptake of Calcium] (PMID 27738742)
- Acetylcysteine inhibits the reaction [[Mustard Gas results in increased activity of TRPA1 protein] which results in increased uptake of Calcium] (PMID 27738742)
- [Mustard Gas results in increased activity of TRPA1 protein] which results in increased uptake of Calcium (PMID 27738742)
- TRPA1 protein results in increased susceptibility to Mustard Gas (PMID 36693442)
- [Clotrimazole results in decreased activity of TRPM2 protein] inhibits the reaction [Mustard Gas results in increased abundance of Calcium] (PMID 22036725)
- [Econazole results in decreased activity of TRPM2 protein] inhibits the reaction [Mustard Gas results in increased abundance of Calcium] (PMID 22036725)
- TRPM2 protein affects the reaction [Mustard Gas results in increased abundance of Calcium] (PMID 22036725)
- TRPM2 protein affects the susceptibility to Mustard Gas (PMID 22036725)
- [Mustard Gas results in increased alkylation of Dexamethasone] which results in increased expression of TSC22D3 mRNA (PMID 31515601)
- Mustard Gas inhibits the reaction [Oxygen deficiency results in increased expression of VEGFA mRNA] (PMID 26082309)
- Mustard Gas inhibits the reaction [Oxygen deficiency results in increased expression of VEGFA protein] (PMID 26082309)
- Quinolones inhibits the reaction [Mustard Gas inhibits the reaction [Oxygen deficiency results in increased expression of VEGFA protein]] (PMID 26082309)
- XPA results in decreased susceptibility to Mustard Gas (PMID 22119920)

Effects on cell and tissue processes:
- Berberine inhibits the reaction [[Mustard Gas results in increased necrotic cell death] which results in increased adenylate kinase activity], in Keratinocytes, Cell Line, Transformed (PMID 28916288)
- [Mustard Gas results in increased necrotic cell death] which results in increased adenylate kinase activity, in Keratinocytes, Cell Line, Transformed (PMID 28916288)
- Mustard Gas results in increased apoptotic body, in Hep G2 Cells (PMID 38172301)
- Berberine inhibits the reaction [[Mustard Gas results in increased nucleosome assembly] which results in increased apoptotic process], in Keratinocytes, Cell Line, Transformed (PMID 28916288)
- Mustard Gas results in increased apoptotic process, in Keratinocytes, Cell Line, Transformed (PMID 23810508, 30391637)
- Mustard Gas results in increased apoptotic process, in Bone Marrow, Mesenchymal Stem Cells (PMID 33491125)
- Mustard Gas results in increased apoptotic process, in Hep G2 Cells (PMID 38172301)
- [Mustard Gas results in increased nucleosome assembly] which results in increased apoptotic process, in Keratinocytes, Cell Line, Transformed (PMID 28916288)
- N-(4-(N-(3-methoxypyrazin-2-yl)sulfamoyl)phenyl)-3-(5-nitrothiophene-2-yl)acrylamide inhibits the reaction [Mustard Gas results in increased apoptotic process], in Keratinocytes, Cell Line, Transformed (PMID 30391637)
- Silybin analog promotes the reaction [Mustard Gas results in increased apoptotic process], in Keratinocytes, Cell Line, Transformed (PMID 23810508)
- Mustard Gas results in increased bleb assembly, in Hep G2 Cells, Cell Membrane (PMID 38172301)
- Buthionine Sulfoximine promotes the reaction [Mustard Gas results in increased cell death], in Skin, Cell Line (PMID 15747377)
- Cimetidine promotes the reaction [Mustard Gas results in increased cell death], in Hep G2 Cells (PMID 31863871)
- Mustard Gas analog results in increased cell death, in Hep G2 Cells (PMID 31863871)
- Mustard Gas results in increased cell death, in Skin, Keratinocytes, Cells, Cultured (PMID 28285101)
- Mustard Gas results in increased cell death, in Skin, Cell Line (PMID 15747377)
- Mustard Gas results in increased cell death, in Hep G2 Cells (PMID 31863871)
- Omeprazole inhibits the reaction [Mustard Gas analog results in increased cell death], in Hep G2 Cells (PMID 31863871)
- Omeprazole inhibits the reaction [Mustard Gas results in increased cell death], in Hep G2 Cells (PMID 31863871)
- Mustard Gas results in decreased cell migration, in Bone Marrow, Mesenchymal Stem Cells (PMID 33491125)
- Mustard Gas affects cell population proliferation, in Subcutaneous Fat, Adipocytes, Cell Line (PMID 29129815)
- Mustard Gas results in decreased cell population proliferation, in Dermis, Fibroblasts, Cells, Cultured (PMID 26082309)
- Mustard Gas results in decreased cell population proliferation, in HEK293 Cells (PMID 25448276)
- Mustard Gas results in decreased cell population proliferation, in HCT116 Cells (PMID 25448276)
- Mustard Gas results in decreased cell population proliferation, in HeLa Cells (PMID 25448276)
- Mustard Gas results in decreased cell population proliferation, in Lung, Cell Line, Tumor (PMID 25448276)
- Mustard Gas results in decreased cell population proliferation, in Subcutaneous Fat, Cell Line (PMID 29129815)
- Mustard Gas results in decreased cell population proliferation, in Mesenchymal Stem Cells, Cells, Cultured (PMID 28818580)
- PF 00477736 promotes the reaction [Mustard Gas results in decreased cell population proliferation], in HEK293 Cells (PMID 25448276)
- PF 00477736 promotes the reaction [Mustard Gas results in decreased cell population proliferation], in HCT116 Cells (PMID 25448276)
- PF 00477736 promotes the reaction [Mustard Gas results in decreased cell population proliferation], in HeLa Cells (PMID 25448276)
- PF 00477736 promotes the reaction [Mustard Gas results in decreased cell population proliferation], in Lung, Cell Line, Tumor (PMID 25448276)
- benzyloxycarbonylvalyl-alanyl-aspartyl fluoromethyl ketone inhibits the reaction [Mustard Gas results in decreased cellular metabolic process], in Hep G2 Cells (PMID 38172301)
- Mustard Gas results in decreased cellular metabolic process, in Epidermis, Keratinocytes, Cell Line (PMID 31048000)
- Mustard Gas results in decreased cellular metabolic process, in Epidermis, Melanocytes, Cells, Cultured (PMID 31785464)
- Mustard Gas results in decreased cellular metabolic process, in Hep G2 Cells (PMID 38172301)
- [TRPA1 protein results in increased susceptibility to Mustard Gas] which results in decreased cellular metabolic process, in HEK293 Cells (PMID 36693442)
- Mustard Gas affects cellular response to DNA damage stimulus, in Subcutaneous Fat, Adipocytes, Cell Line (PMID 29129815)
- Mustard Gas results in increased cellular response to DNA damage stimulus, in Subcutaneous Fat, Cell Line (PMID 29129815)
- Mustard Gas results in increased cellular response to DNA damage stimulus, in Mesenchymal Stem Cells, Cells, Cultured (PMID 28818580)
- Mustard Gas results in increased cellular senescence, in Bone Marrow, Mesenchymal Stem Cells (PMID 33491125)
- Mustard Gas results in increased cellular senescence, in Adipose Tissue, Mesenchymal Stem Cells (PMID 33491125)
- [Mustard Gas results in increased cellular senescence] which results in increased expression of GLB1 protein, in Bone Marrow, Mesenchymal Stem Cells (PMID 33491125)
- [Mustard Gas results in increased cellular senescence] which results in increased expression of GLB1 protein, in Adipose Tissue, Mesenchymal Stem Cells (PMID 33491125)
- Mustard Gas results in increased DNA alkylation, in Mesenchymal Stem Cells, Cells, Cultured (PMID 28818580)
- Mustard Gas results in increased DNA methylation on cytosine, in Skin (PMID 26392148, 29155286)
- Mustard Gas results in increased DNA modification, in A549 Cells (PMID 30502332)
- Mustard Gas affects melanin biosynthetic process, in Epidermis, Melanocytes, Cells, Cultured (PMID 31785464)
- [Mustard Gas affects melanin biosynthetic process] which affects the abundance of Melanins, in Epidermis, Melanocytes, Cells, Cultured (PMID 31785464)
- Mustard Gas results in decreased mesenchymal cell migration, in Femur, Bone Marrow, Mesenchymal Stem Cells, Cells, Cultured (PMID 23933411)
- Berberine inhibits the reaction [Mustard Gas results in increased necrotic cell death], in Keratinocytes, Cell Line, Transformed (PMID 28916288)
- Mustard Gas results in increased necrotic cell death, in Keratinocytes, Cell Line, Transformed (PMID 28916288, 30391637)
- Berberine inhibits the reaction [Mustard Gas results in increased nucleosome assembly], in Keratinocytes, Cell Line, Transformed (PMID 28916288)
- Mustard Gas results in increased nucleosome assembly, in Keratinocytes, Cell Line, Transformed (PMID 28916288)
- Mustard Gas results in increased peptidyl-glutamic acid modification, in Hair (PMID 35570235)
- Mustard Gas results in increased positive regulation of cell death, in Lung, Cell Line, Tumor (PMID 25986970)
- Mustard Gas results in increased positive regulation of cell death, in Keratinocytes, Cell Line (PMID 26383629)
- Mustard Gas results in increased positive regulation of cell death, in A549 Cells (PMID 30502332)
- Mustard Gas results in decreased positive regulation of cell population proliferation, in Keratinocytes, Cell Line (PMID 26383629)
- veliparib promotes the reaction [Mustard Gas results in decreased positive regulation of cell population proliferation], in Keratinocytes, Cell Line (PMID 26383629)
- Mustard Gas results in increased positive regulation of DNA repair, in Lung, Cell Line, Tumor (PMID 25986970)
- Acetaminophen inhibits the reaction [[Mustard Gas results in increased prostaglandin biosynthetic process] which results in increased abundance of Dinoprostone], in Epidermis, Keratinocytes, Cell Line (PMID 31048000)
- Aspirin inhibits the reaction [[Mustard Gas results in increased prostaglandin biosynthetic process] which results in increased abundance of Dinoprostone], in Epidermis, Keratinocytes, Cell Line (PMID 31048000)
- Celecoxib inhibits the reaction [[Mustard Gas results in increased prostaglandin biosynthetic process] which results in increased abundance of Dinoprostone], in Epidermis, Keratinocytes, Cell Line (PMID 31048000)
- Diclofenac inhibits the reaction [[Mustard Gas results in increased prostaglandin biosynthetic process] which results in increased abundance of Dinoprostone], in Epidermis, Keratinocytes, Cell Line (PMID 31048000)
- Ibuprofen inhibits the reaction [[Mustard Gas results in increased prostaglandin biosynthetic process] which results in increased abundance of Dinoprostone], in Epidermis, Keratinocytes, Cell Line (PMID 31048000)
- Indomethacin inhibits the reaction [[Mustard Gas results in increased prostaglandin biosynthetic process] which results in increased abundance of Dinoprostone], in Epidermis, Keratinocytes, Cell Line (PMID 31048000)
- Mustard Gas results in increased prostaglandin biosynthetic process, in Epidermis, Keratinocytes, Cell Line (PMID 31048000)
- [Mustard Gas results in increased prostaglandin biosynthetic process] which results in increased abundance of Dinoprostone, in Epidermis, Keratinocytes, Cell Line (PMID 31048000)
- parecoxib inhibits the reaction [[Mustard Gas results in increased prostaglandin biosynthetic process] which results in increased abundance of Dinoprostone], in Epidermis, Keratinocytes, Cell Line (PMID 31048000)
- Piroxicam inhibits the reaction [[Mustard Gas results in increased prostaglandin biosynthetic process] which results in increased abundance of Dinoprostone], in Epidermis, Keratinocytes, Cell Line (PMID 31048000)
- Mustard Gas results in increased protein alkylation, in Plasma (PMID 26449527)
- Mustard Gas results in increased protein alkylation, in Skin (PMID 33635393)
- Mustard Gas results in increased protein alkylation, in HEK293 Cells (PMID 36371551)
- [Mustard Gas results in increased protein alkylation] which results in increased alkylation of TRPA1 protein, in HEK293 Cells (PMID 36371551)
- [[Mustard Gas results in increased protein alkylation] which results in increased alkylation of TRPA1 protein] which results in increased alkylation of Aspartic Acid, in HEK293 Cells (PMID 36371551)
- [[Mustard Gas results in increased protein alkylation] which results in increased alkylation of TRPA1 protein] which results in increased alkylation of Cysteine, in HEK293 Cells (PMID 36371551)
- [[Mustard Gas results in increased protein alkylation] which results in increased alkylation of TRPA1 protein] which results in increased alkylation of Glutamic Acid, in HEK293 Cells (PMID 36371551)
- Mustard Gas results in increased protein poly-ADP-ribosylation, in Keratinocytes, Cell Line (PMID 26383629)
- Mustard Gas affects regulation of gene expression, in Lymphocytes (PMID 29217481)
- Mustard Gas affects regulation of mitochondrial membrane potential, in Subcutaneous Fat, Cell Line (PMID 29129815)
- Mustard Gas affects regulation of mitochondrial membrane potential, in Subcutaneous Fat, Adipocytes, Cell Line (PMID 29129815)
- Mustard Gas inhibits the reaction [Oxygen deficiency results in increased wound healing], in Epidermis, Keratinocytes, Cells, Cultured (PMID 26082309)
- Mustard Gas inhibits the reaction [Oxygen deficiency results in increased wound healing], in Dermis, Fibroblasts, Cells, Cultured (PMID 26082309)
- Quinolones inhibits the reaction [Mustard Gas inhibits the reaction [Oxygen deficiency results in increased wound healing]], in Epidermis, Keratinocytes, Cells, Cultured (PMID 26082309)
- Quinolones inhibits the reaction [Mustard Gas inhibits the reaction [Oxygen deficiency results in increased wound healing]], in Dermis, Fibroblasts, Cells, Cultured (PMID 26082309)
